Rifampin
Ursus maritimus, Comparative Toxicogenomics Database, MeSH D012293

Rifampin results in increased activity of protein:
- NR1I2 (PMID 25680588)
